TRAF family member-associated NF-kappa-B activator
KEGG ortholog K12650
Symbol: TANK

[Pathways]
- Autophagy - animal (map04140)
- NOD-like receptor signaling pathway (map04621)
- RIG-I-like receptor signaling pathway (map04622)
- Amyotrophic lateral sclerosis (map05014)
- Pathways of neurodegeneration - multiple diseases (map05022)
- Lipid and atherosclerosis (map05417)

[Genes in model organisms]
- Homo sapiens (human): TANK
- Mus musculus (house mouse): Tank
- Rattus norvegicus (rat): Tank
- Danio rerio (zebrafish): tank

[References]
- Guo B and Cheng G. Modulation of the interferon antiviral response by the TBK1/IKKi adaptor protein TANK. J Biol Chem 282:11817-26 (2007) doi:10.1074/jbc.M700017200
- Rothe M et al. I-TRAF is a novel TRAF-interacting protein that regulates TRAF-mediated signal transduction. Proc Natl Acad Sci U S A 93:8241-6 (1996) PMID:8710854
